# RAB8A-TNPO1 ciliary transport complex

Organism: Homo sapiens
Source: CORUM
Cell line: HEK293T cells
Purification: coimmunoprecipitation
Reference: PMID 27633000

Subunits (2):
- RAB8A (RAB8A, member RAS oncogene family): Ras-related protein Rab-8A
- TNPO1 (transportin 1): Transportin-1

Functions: intraciliary transport
